Text mining of the figure suggests these Homo sapiens genes: COX4I1, COX6B2, COX7A1, COX6A1, COX6B1, COX7B2, COX8C, COX17, COX15, LOX, LTA, COX6A2, COX5A, COX8A, COX10, COX5B, COX4I2, COX7B, HPGDS, COX11, COX7A2

Caption: Biosynthetic pathway of n-6 fatty acid-derived (A) and n-3 fatty acid-derived (B) lipid mediators by enzymatic (mediated by COX, LOX, and CYP) and nonenzymatic mechanisms of fatty acid oxidation. The horizontal axis indicates the days (0, 4, 7, 9, and 18), while the vertical axis indicates the amount of each lipid mediator (in picograms per milligram of tissue).
Paper: Production of lipid mediators across different disease stages of dextran sodium sulfate-induced colitis in mice. Taiki Hamabata, et al. J Lipid Res. 2018 Apr;59(4):586-595. PMC5880491
Pathway figure: Production of lipid mediators across different disease stages of dextran sodium sulfate-induced colitis in mice
